Relations of Homo sapiens PARD6G-AS1 in Comparative Toxicogenomics Database, through Pathway Commons
This database curates links between chemicals and genes. Its gene-to-gene pairs are inferred by rule, often only because both genes are linked to the same chemical, so the cited papers may not show a direct effect.

PARD6G-AS1 has its expression controlled by NOG [PMID 27188386]; RGS2 [PMID 34170685].
PARD6G-AS1 is affected by 4,4'-sulfonyldiphenol [PMID 30616060]; Lactic Acid [PMID 30851411]; acrylamide [PMID 32763439]; aristolochic acid A [PMID 33212167]; dorsomorphin [PMID 27188386]; hexadecanoic acid [PMID 32347412]; methylisothiazolinone [PMID 31629900]; paracetamol [PMID 21420995]; valproic acid [PMID 24383497, 24935251, 26272509, 27188386, 29154799].